# corticosteroid side-chain-isomerase
EC 5.3.1.21
Class: Isomerases > Intramolecular oxidoreductases > Interconverting aldoses and ketoses, and related compounds
Systematic name: 11-deoxycorticosterone aldose-ketose-isomerase

Reaction
* 11-deoxycorticosterone = 20-hydroxy-3-oxopregn-4-en-21-al

Reactions in KEGG
* 11-Deoxycorticosterone <=> 20-Hydroxy-3-oxopregn-4-en-21-al (R04165)

Substrates
* 11-deoxycorticosterone

Products
* 20-hydroxy-3-oxopregn-4-en-21-al

Comment
* An epimerization at C-20 and C-21 is probably catalysed by the same enzyme.

History
* EC 5.3.1.21 created 1983

References
* Martin KO et al. Studies on 21-3H-labeled corticosteroids: evidence for isomerization of the ketol side chain of 11-deoxycorticosterone by a hamster liver enzyme. Biochemistry 16:3803-9 (1977) PMID:901753
* Monder C et al. Presence of epimerase activity in hamster liver corticosteroid side chain isomerase. J Biol Chem 255:7192-8 (1980) PMID:7391077
